ardeemin FQ (cpd34633) in ModelSEED biochemistry

formula C21H18N4O2, charge 0, mass 358.399; SMILES C[C@@H]1C(=O)N[C@@H](Cc2c[nH]c3ccccc23)c2nc3ccccc3c(=O)n21; InChIKey FHOFNRAVYAGXCQ-XIKOKIGWSA-N

MetaCyc CPD-16984

Formed in:
- 3 ATP + L-Alanine + L-Tryptophan + Anthranilate => H2O + 3 PPi + 3 AMP + 2 H+ + ardeemin FQ (rxn44718)
Consumed in:
- DMAPP + ardeemin FQ => PPi + ardeemin (rxn43555)